Caption: Illustration shows the proposed mechanism of SARS-CoV-2 cell entry and activation of the immune system. SARS-CoV-2 enters human cells by attaching to a cell surface receptor (ACE2) and by utilizing a human enzyme called transmembrane serine protease 2 (TMPRSS2). Once bound to the receptor, SARS-CoV-2 undergoes endocytosis and enters into the cell, along with the ACE2 receptor. This process reduces the number of ACE2 receptors on cells, leading to an increase of angiotensin II (AngII) levels in the blood. Angiotensin II triggers an inflammatory pathway involving NF-κB and interleukin 6–signal transducer and activator of transcription 3 protein (IL-6-STAT3), particularly in nonimmune cells including endothelial and epithelial cells. This pathway forms a positive feedback cycle, named IL-6 amplifier (IL-6 AMP), resulting in its excessive activation and therefore the cytokine storm and ARDS. Part of this pathway involving NF-κB, IL-6-STAT3, or both is enhanced with age, which could be the reason why older patients are more at risk for death following COVID-19 diagnosis compared with other age groups. S1 = viral spike protein subunit 1, S2 = viral spike protein subunit 2,TNF-a = tumor necrosis factor-α.
Paper: Multisystem Imaging Manifestations of COVID-19, Part 1: Viral Pathogenesis and Pulmonary and Vascular System Complications. Margarita V. Revzin, et al. Radiographics.  October 2020;40(6):1574-1599. PMC7534458, F1
Pathway figure: Illustration shows the proposed mechanism of SARS-CoV-2 cell entry and activation of the immune system
